Possible Homo sapiens genes, matched automatically to the figure's text: NOD2, ATG16L1, IL10

Caption: Impact of IBD genetic polymorphisms on dendritic cell function. Polymorphisms in IBD susceptibility genes in dendritic cells can be broadly categorized as either inhibiting the ability to effectively clear pathogens or contributing to excessive immune response. Dendritic cells play an important role in autophagy and presentation of bacterial antigens. SNPs associated with this pathway, including Nod2 and ATG16L1, can contribute to failure to deal with pathogens. Additionally, dectin-1 is important for the clearance of fungal pathogens by enabling dendritic cell recognition of β-1,3-glucans in fungal cell walls. A number of IBD susceptibility genes are linked to the excessive immune response which is characteristic of both Crohn's disease and ulcerative colitis. Nod2 in dendritic cells is upstream of MAPK and NF-κB, which are important regulators of pro-inflammatory cytokines. Impaired regulation of the inflammatory response caused by polymorphisms in Nod2, IL12B or TNFSF15 may result in excessive and prolonged pro-inflammatory T-cell responses. In addition, dendritic cells regulate the immune response through production of the anti-inflammatory cytokine IL-10. SNPs in IL-10 may result in loss of regulatory T cells, leading to excessive immune response.
Paper: Dendritic cells in IBD pathogenesis: an area of therapeutic opportunity?. Jennifer Bates, et al. J Pathol. 2014 Jan;232(2):112-120. PMC4285849, F1
Pathway figure: Impact of IBD genetic polymorphisms on dendritic cell function
